ModelSEED biochemistry: EC 1.1.1 (part 16 of 21)

2397 reactions.

rxn32259 | dTDP-4-dehydrorhamnose reductase | NADPH + H+ + dTDP-4-oxo-L-rhamnose <=> NADP + dTDP-rhamnose | EC 1.1.1.133; dG'0 -2.2 +/- 0.4 kcal/mol (eQuilibrator); KEGG R02777; MetaCyc DTDPDEHYRHAMREDUCT-RXN; BiGG TDPDRR; Rhea 21796, 21797, 21798, 21799; also called TDP-4-keto-rhamnose reductase; dTDP-4-keto-L-rhamnose reductase; dTDP-4-ketorhamnose reductase; dTDP-6-deoxy-L-mannose:NADP+ 4-oxidoreductase; obsolete duplicate of rxn02003, rxn19642, rxn38091, rxn38092
rxn38091 | DTDPDEHYRHAMREDUCT-RXN.n | NADP + dTDP-rhamnose <=> NADPH + H+ + dTDP-4-oxo-L-rhamnose | EC 1.1.1.133; dG'0 2.2 +/- 0.4 kcal/mol (eQuilibrator); KEGG R02777; MetaCyc DTDPDEHYRHAMREDUCT-RXN; BiGG TDPDRR; Rhea 21796, 21797, 21798, 21799; also called TDP-4-keto-rhamnose reductase; dTDP-4-dehydrorhamnose reductase; dTDP-4-keto-L-rhamnose reductase; dTDP-4-ketorhamnose reductase; obsolete duplicate of rxn02003, rxn19642, rxn32259, rxn38092
rxn38092 | DTDPDEHYRHAMREDUCT-RXN.r | NADP + dTDP-rhamnose <=> NADPH + H+ + dTDP-4-oxo-L-rhamnose | EC 1.1.1.133; dG'0 2.2 +/- 0.4 kcal/mol (eQuilibrator); KEGG R02777; MetaCyc DTDPDEHYRHAMREDUCT-RXN; BiGG TDPDRR; Rhea 21796, 21797, 21798, 21799; also called TDP-4-keto-rhamnose reductase; dTDP-4-dehydrorhamnose reductase; dTDP-4-keto-L-rhamnose reductase; dTDP-4-ketorhamnose reductase; obsolete duplicate of rxn02003, rxn19642, rxn32259, rxn38091
rxn02002 | dTDP-6-deoxy-L-talose:NADP+ 4-oxidoreductase | NADP + dTDP-6-deoxy-L-talose <=> NADPH + H+ + dTDP-4-oxo-L-rhamnose | EC 1.1.1.134, 1.1.1.344; dG'0 2.2 +/- 0.4 kcal/mol (eQuilibrator); KEGG R02776; MetaCyc 1.1.1.134-RXN; Rhea 23648, 23649, 23650, 23651; also called TDP-6-deoxy-L-talose dehydrogenase; dTDP-6-deoxy-L-talose 4-dehydrogenase; dTDP-6-deoxy-L-talose dehydrogenase (4-reductase); thymidine diphospho-6-deoxy-L-talose dehydrogenase
rxn16855 | dTDP-6-deoxy-L-talose:NADP+ 4-oxidoreductase | NADP + dTDP-6-deoxy-L-talose <=> NADPH + H+ + dTDP-4-oxo-L-rhamnose | EC 1.1.1.134, 1.1.1.344; dG'0 2.2 +/- 0.4 kcal/mol (eQuilibrator); KEGG R02776; MetaCyc 1.1.1.134-RXN; Rhea 23648, 23649, 23650, 23651; also called TDP-6-deoxy-L-talose dehydrogenase; dTDP-6-deoxy-L-talose 4-dehydrogenase; dTDP-6-deoxy-L-talose dehydrogenase (4-reductase); thymidine diphospho-6-deoxy-L-talose dehydrogenase; obsolete duplicate of rxn02002
rxn02437 | GDP-6-deoxy-D-talose:NAD+ 4-oxidoreductase | NAD + GDP-6-deoxy-D-talose <=> NADH + H+ + GDP-4-dehydro-D-rhamnose | EC 1.1.1.135; KEGG R03396; MetaCyc GDP-6-DEOXY-D-TALOSE-4-DEHYDROGENASE-RXN; Rhea 10728, 10729, 10730, 10731; also called GDP-6-deoxy-D-talose 4-dehydrogenase; GDP-6-deoxy-D-talose:NAD(P)+ 4-oxidoreductase; guanosine diphospho-6-deoxy-D-talose dehydrogenase
rxn02439 | GDP-6-deoxy-D-talose:NADP+ 4-oxidoreductase | NADP + GDP-6-deoxy-D-talose <=> NADPH + H+ + GDP-4-dehydro-D-rhamnose | EC 1.1.1.135; KEGG R03398; MetaCyc GDP-6-DEOXY-D-TALOSE-4-DEHYDROGENASE-RXN; Rhea 10724, 10725, 10726, 10727; also called GDP-6-deoxy-D-talose 4-dehydrogenase; GDP-6-deoxy-D-talose:NAD(P)+ 4-oxidoreductase; guanosine diphospho-6-deoxy-D-talose dehydrogenase
rxn19768 | GDP-6-deoxy-D-talose 4-dehydrogenase | GDP-6-deoxy-D-talose + NAD-P-OR-NOP <=> H+ + GDP-4-dehydro-D-rhamnose + NADH-P-OR-NOP | EC 1.1.1.135, 1.1.1.187; MetaCyc GDP-6-DEOXY-D-TALOSE-4-DEHYDROGENASE-RXN; also called GDP-6-deoxy-D-talose:NAD(P)+ 4-oxidoreductase; guanosine diphospho-6-deoxy-D-talose dehydrogenase
rxn00298 | UDP-N-acetyl-D-glucosamine:NAD+ 6-oxidoreductase | H2O + 2 NAD + UDP-N-acetylglucosamine <=> 2 NADH + 3 H+ + UDP-N-acetyl-D-glucosaminouronate | EC 1.1.1.136; KEGG R00421; MetaCyc 1.1.1.136-RXN; Rhea 13325, 13326, 13327, 13328; also called UDP-2-acetamido-2-deoxy-D-glucose:NAD oxidoreductase; UDP-GlcNAc dehydrogenase; UDP-N-acetylglucosamine 6-dehydrogenase; UDP-acetylglucosamine dehydrogenase
rxn01112 | D-Ribitol-5-phosphate:NAD+ 2-oxidoreductase | NAD + Ribitol 5-phosphate <=> NADH + H+ + D-Ribulose5-phosphate | EC 1.1.1.137; dG'0 6.9 +/- 0.5 kcal/mol (eQuilibrator); KEGG R01524; MetaCyc RIBITOL-5-PHOSPHATE-2-DEHYDROGENASE-RXN, RXN-23384; Rhea 19925, 19926, 19927, 19928; also called D-ribitol-5-phosphate:NAD(P)+ 2-oxidoreductase; dehydrogenase, ribitol 5-phosphate; ribitol-5-phosphate 2-dehydrogenase
rxn01113 | D-Ribitol-5-phosphate:NADP+ 2-oxidoreductase | NADP + Ribitol 5-phosphate <=> NADPH + H+ + D-Ribulose5-phosphate | EC 1.1.1.137, 1.1.1.405; dG'0 6.9 +/- 0.5 kcal/mol (eQuilibrator); KEGG R01525; MetaCyc RIBITOL-5-PHOSPHATE-2-DEHYDROGENASE-RXN; Rhea 19921, 19922, 19923, 19924; also called D-ribitol-5-phosphate:NAD(P)+ 2-oxidoreductase; dehydrogenase, ribitol 5-phosphate; ribitol-5-phosphate 2-dehydrogenase
rxn20778 | D-ribitol-5-phosphate:NAD(P)+ 2-oxidoreductase | Ribitol 5-phosphate + NAD-P-OR-NOP <=> H+ + D-Ribulose5-phosphate + NADH-P-OR-NOP | EC 1.1.1.137; MetaCyc RIBITOL-5-PHOSPHATE-2-DEHYDROGENASE-RXN, RXN-18411; also called dehydrogenase, ribitol 5-phosphate; ribitol-5-phosphate 2-dehydrogenase
rxn36770 | D-mannitol:NADP+ 2-oxidoreductase | NADP + D-Mannitol <=> NADPH + H+ + beta-D-Fructose | EC 1.1.1.138; dG'0 1.5 +/- 0.0 kcal/mol (openTECR); MetaCyc MANNITOL-2-DEHYDROGENASE-NADP+-RXN; also called mannitol 2-dehydrogenase (NADP); mannitol 2-dehydrogenase (NADP+)
rxn03886 | D-sorbitol-6-phosphate:NAD 2-oxidoreductase | NAD + D-glucitol 6-phosphate <=> NADH + H+ + D-fructose-6-phosphate | EC 1.1.1.140; dG'0 -0.5 +/- 0.0 kcal/mol (openTECR); KEGG R05607, R07133; BiGG SBTPD; also called D-sorbitol-6-phosphate:NAD+ 2-oxidoreductase; sorbitol-6-phosphate dehydrogenase
rxn15354 | D-Mannitol-1-phosphate:NAD+ 5-oxidoreductase | NAD + D-glucitol 6-phosphate <=> NADH + H+ + beta-D-Fructose 6-phosphate | EC 1.1.1.140; dG'0 0.1 +/- 1.7 kcal/mol (openTECR); KEGG R05607; MetaCyc SORB6PDEHYDROG-RXN; Rhea 19837, 19838, 19839, 19840; also called D-glucitol-6-phosphate dehydrogenase; D-sorbitol 6-phosphate dehydrogenase; D-sorbitol-6-phosphate dehydrogenase; D-sorbitol-6-phosphate:NAD+ 2-oxidoreductase
rxn15656 | D-sorbitol-6-phosphate:NAD+ 2-oxidoreductase | NAD + D-glucitol 6-phosphate <=> NADH + H+ + D-fructose-6-phosphate | EC 1.1.1.140; dG'0 -0.5 +/- 0.0 kcal/mol (openTECR); KEGG R05607, R07133; BiGG SBTPD; also called D-sorbitol-6-phosphate:NAD 2-oxidoreductase; sorbitol-6-phosphate dehydrogenase; obsolete duplicate of rxn03886
rxn45369 | unnamed reaction | NAD + D-glucitol 6-phosphate <=> NADH + H+ + CPD-15709 | EC 1.1.1.140; dG'0 7.0 +/- 0.6 kcal/mol (eQuilibrator); MetaCyc SORB6PDEHYDROG-RXN
rxn01880 | (5Z,13E)-(15S)-11alpha,15-Dihydroxy-9-oxoprost-13-enoate:NAD+15-oxidoreductase | NAD + Dinoprostone <=> NADH + H+ + (5Z,13E)-11alpha-Hydroxy-9,15-dioxoprost-13-enoate | EC 1.1.1.141; dG'0 6.4 +/- 0.3 kcal/mol (eQuilibrator); KEGG R02580; MetaCyc 1.1.1.141-RXN; Rhea 11876, 11877, 11878, 11879; also called (5Z,13E)-(15S)-11alpha,15-Dihydroxy-9-oxoprost-13-enoate:NAD+15-; (5Z,13E)-(15S)-11alpha,15-dihydroxy-9-oxoprost-13-enoate:NAD+ 15-oxidoreductase; (5Z,13E,15S)-11alpha,15-dihydroxy-9-oxoprost-5,13-dienoate:NAD+ 15-oxidoreductase; 11alpha,15-dihydroxy-9-oxoprost-13-enoate:NAD+ 15-oxidoreductase
rxn01941 | (5Z,13E)-(15S)-9alpha,11alpha,15-Trihydroxyprosta-5,13-dienoate:NAD+ 15-oxidoreductase | NAD + PGF2a <=> NADH + H+ + 15-Keto-PGF2a | EC 1.1.1.141, 1.1.1.196; dG'0 6.4 +/- 0.3 kcal/mol (eQuilibrator); KEGG R02683; MetaCyc RXN-21138; also called (5Z,13E)-(15S)-9alpha,11alpha,15-Trihydroxyprosta-5,13-; (5Z,13E)-(15S)-9alpha,11alpha,15-Trihydroxyprosta-5,13-dienoate:NAD+; 15-oxidoreductase; dienoate:NADP+ 15-oxidoreductase
rxn02501 | D-pinitol:NADP+ oxidoreductase | NADP + D-Pinitol <=> NADPH + H+ + D-5-O-Methyl-2,3,5/4,6-pentahydroxycyclohexanone | EC 1.1.1.142; dG'0 2.2 +/- 0.4 kcal/mol (eQuilibrator); KEGG R03498; MetaCyc D-PINITOL-DEHYDROGENASE-RXN; Rhea 20437, 20438, 20439, 20440; also called 1D-3-O-methyl-chiro-inositol:NADP+ oxidoreductase; 5D-5-O-methyl-chiro-inositol:NADP+ oxidoreductase; D-pinitol dehydrogenase
rxn02500 | 5-O-Methyl-myo-inositol:NAD+ oxidoreductase | NAD + Sequoyitol <=> NADH + H+ + D-5-O-Methyl-2,3,5/4,6-pentahydroxycyclohexanone | EC 1.1.1.143; dG'0 2.2 +/- 0.4 kcal/mol (eQuilibrator); KEGG R03497; MetaCyc SEQUOYITOL-DEHYDROGENASE-RXN; Rhea 11300, 11301, 11302, 11303; also called D-pinitol dehydrogenase; sequoyitol dehydrogenase
rxn02772 | Perillyl-alcohol:NAD+ oxidoreductase | NAD + Perillyl alcohol <=> NADH + H+ + Perillaldehyde | EC 1.1.1.144; dG'0 6.9 +/- 0.3 kcal/mol (eQuilibrator); KEGG R03945
rxn20519 | perillyl-alcohol dehydrogenase | NAD + Perillyl-Alcohols <=> NADH + H+ + Perillaldehyde | EC 1.1.1.144; dG'0 6.9 +/- 0.3 kcal/mol (eQuilibrator); MetaCyc PERILLYL-ALCOHOL-DEHYDROGENASE-RXN; Rhea 10664, 10665, 10666, 10667; also called perillyl alcohol dehydrogenase; perillyl-alcohol:NAD+ oxidoreductase
rxn40597 | unnamed reaction | NAD + (+)-perillyl alcohol <=> NADH + H+ + (+)-perillyl aldehyde | EC 1.1.1.144; dG'0 6.9 +/- 0.3 kcal/mol (eQuilibrator); MetaCyc RXN-15824
rxn01337 | 3beta-Hydroxyandrost-5-en-17-one:NAD+ 3-oxidoreductase/delta5-delta-4 isomerase | NAD + DHA <=> NADH + H+ + Androstenedione | EC 1.1.1.145, 5.3.3.1; dG'0 2.0 +/- 0.3 kcal/mol (eQuilibrator); KEGG R01837; also called 3beta-Hydroxyandrost-5-en-17-one:NAD+ 3-oxidoreductase
rxn01339 | 3beta-Hydroxyandrost-5-en-17-one:NADP+ 3-oxidoreductase | NADP + DHA <=> NADPH + H+ + Androstenedione | EC 1.1.1.145, 5.3.3.1; dG'0 2.0 +/- 0.3 kcal/mol (eQuilibrator); KEGG R01839
rxn01586 | Pregnenolone:NAD+ 3-oxidoreductase | NAD + Pregnenolone <=> NADH + H+ + Progesterone | EC 1.1.1.145, 5.3.3.1; dG'0 2.2 +/- 0.4 kcal/mol (eQuilibrator); KEGG R02216; MetaCyc RXN-9722
rxn01587 | Pregnenolone:NADP+ 3-oxidoreductase | NADP + Pregnenolone <=> NADPH + H+ + Progesterone | EC 1.1.1.145, 5.3.3.1; dG'0 2.2 +/- 0.4 kcal/mol (eQuilibrator); KEGG R02217
rxn01809 | Testosterone delta5-delat4-isomerase | NADH + H+ + Testosterone <=> NAD + Androstenediol | EC 1.1.1.145, 5.3.3.1; dG'0 -2.4 +/- 0.6 kcal/mol (eQuilibrator); KEGG R02499; also called Androst-5-ene-3beta,17beta-diol:NAD+ 3-oxidoreductase
rxn01810 | Testosterone delta5-delat4-isomerase | NADPH + H+ + Testosterone <=> NADP + Androstenediol | EC 1.1.1.145, 5.3.3.1; dG'0 -2.4 +/- 0.6 kcal/mol (eQuilibrator); KEGG R02500; also called Androst-5-ene-3beta,17beta-diol:NADP+ 3-oxidoreductase
rxn02038 | Cortisol delta5-delat4-isomerase | NADH + H+ + Cortisol <=> NAD + 11beta,17alpha,21-Trihydroxypregnenolone | EC 1.1.1.145, 5.3.3.1; dG'0 -2.2 +/- 0.4 kcal/mol (eQuilibrator); KEGG R02840; also called 11beta,17alpha,21-Trihydroxypregnenolone:NAD+ 3-oxidoreductase
rxn02040 | Cortisol delta5-delat4-isomerase | NADPH + H+ + Cortisol <=> NADP + 11beta,17alpha,21-Trihydroxypregnenolone | EC 1.1.1.145, 5.3.3.1; dG'0 -2.2 +/- 0.4 kcal/mol (eQuilibrator); KEGG R02842
rxn02272 | 3beta-Hydroxy-delta5-steroid:NAD+ 3-oxidoreductase | NAD + 3beta-Hydroxy-delta5-steroid <=> NADH + H+ + 3-Oxo-delta5-steroid | EC 1.1.1.145; dG'0 2.2 +/- 0.4 kcal/mol (eQuilibrator); KEGG R03176
rxn02385 | 17alpha-Hydroxypregnenolone:NAD+ 3-oxidoreductase | NAD + 17alpha-Hydroxypregnenolone <=> NADH + H+ + 17alpha-Hydroxyprogesterone | EC 1.1.1.145, 5.3.3.1; dG'0 2.2 +/- 0.4 kcal/mol (eQuilibrator); KEGG R03327
rxn02386 | 17alpha-Hydroxypregnenolone:NADP+ 3-oxidoreductase | NADP + 17alpha-Hydroxypregnenolone <=> NADPH + H+ + 17alpha-Hydroxyprogesterone | EC 1.1.1.145, 5.3.3.1; dG'0 2.2 +/- 0.4 kcal/mol (eQuilibrator); KEGG R03328
rxn02905 | 21-Hydroxypregnenolone:NAD+ 3-oxidoreductase | NAD + 21-Hydroxypregnenolone <=> NADH + H+ + DOC | EC 1.1.1.145, 5.3.3.1; dG'0 2.2 +/- 0.4 kcal/mol (eQuilibrator); KEGG R04163
rxn02906 | 21-Hydroxypregnenolone:NADP+ 3-oxidoreductase | NADP + 21-Hydroxypregnenolone <=> NADPH + H+ + DOC | EC 1.1.1.145, 5.3.3.1; dG'0 2.2 +/- 0.4 kcal/mol (eQuilibrator); KEGG R04164
rxn03198 | 16alpha-Hydroxyandrost-4-ene-3,17-dione delta5-delat4-isomerase | NADH + H+ + 4-Androsten-16alpha-ol-3,17-dione <=> NAD + 16alpha-Hydroxydehydroepiandrosterone | EC 1.1.1.145, 5.3.3.1; dG'0 -2.2 +/- 0.4 kcal/mol (eQuilibrator); KEGG R04678; also called 16alpha-Hydroxydehydroepiandrosterone:NAD+ 3-oxidoreductase
rxn03199 | 16alpha-Hydroxyandrost-4-ene-3,17-dione delta5-delat4-isomerase | NADPH + H+ + 4-Androsten-16alpha-ol-3,17-dione <=> NADP + 16alpha-Hydroxydehydroepiandrosterone | EC 1.1.1.145, 5.3.3.1; dG'0 -2.2 +/- 0.4 kcal/mol (eQuilibrator); KEGG R04680; also called 16alpha-Hydroxydehydroepiandrosterone:NADP+ 3-oxidoreductase
rxn03317 | 11-Deoxycortisol delta5-delat4-isomerase | NADH + H+ + Cortodoxone <=> NAD + 17alpha,21-Dihydroxypregnenolone | EC 1.1.1.145, 5.3.3.1; dG'0 -2.2 +/- 0.4 kcal/mol (eQuilibrator); KEGG R04849; also called 17alpha,21-Dihydroxypregnenolone:NAD+ 3-oxidoreductase
rxn03319 | 11-Deoxycortisol delta5-delat4-isomerase | NADPH + H+ + Cortodoxone <=> NADP + 17alpha,21-Dihydroxypregnenolone | EC 1.1.1.145, 5.3.3.1; dG'0 -2.2 +/- 0.4 kcal/mol (eQuilibrator); KEGG R04851
rxn16758 | cholesterol:NAD+ 3-oxidoreductase | NAD + Cholesterol <=> NADH + H+ + Cholestenone | EC 1.1.1.145, 5.3.3.1; dG'0 2.2 +/- 0.4 kcal/mol (eQuilibrator); KEGG R09920; also called cholest-4-en-3-one delta5-delat4-isomerase
rxn16804 | dehydroepiandrosterone:NAD+ oxidoreductase | NAD + DHA <=> NADH + H+ + 5-Androstene-3,17-dione | EC 1.1.1.145, 1.1.1.51; dG'0 2.0 +/- 0.3 kcal/mol (eQuilibrator); KEGG R09957; MetaCyc RXN66-342; Rhea 43932, 43933, 43934, 43935; also called dehydroepiandrosterone dehydrogenase
rxn16856 | 3beta-hydroxy-delta5-C27-steroid dehydrogenase/isomerase | NAD + 3b-hydroxy-D5-steroids <=> NADH + H+ + 3-oxo-D5-steroids | EC 1.1.1.145; MetaCyc 1.1.1.145-RXN; Rhea 24076, 24077, 24078, 24079; also called 3beta-HSDH; 3beta-hydroxy steroid dehydrogenase/isomerase; 3beta-hydroxy-5-ene steroid dehydrogenase; 3beta-hydroxy-5-ene-steroid dehydrogenase
rxn23108 | cholesterol dehydrogenase | NAD + Cholesterol <=> NADH + H+ + cholest-5-en-3-one | EC 1.1.1.145; dG'0 2.2 +/- 0.4 kcal/mol (eQuilibrator); MetaCyc RXN-12693; Rhea 35459, 35460, 35461, 35462
rxn23150 | 5-hydroxy-3-[(3aS,4S,5R,7aS)-7a-methyl-1,5-dioxo-octahydro-1H-inden-4-yl]propanoyl-CoA 5-dehydrogenase | NADP + 5-hydroxy-3-[(3aS,4S,5R,7aS)-7a-methyl-1,5-dioxo-octahydro-1H-inden-4-yl]propanoyl-CoA <=> NADPH + H+ + 3-[(3aS,4S,7aS)-7a-methyl-1,5-dioxo-octahydro-1H-inden-4-yl]propanoyl-CoA | EC 1.1.1.145; dG'0 2.2 +/- 0.4 kcal/mol (eQuilibrator); MetaCyc RXN-12747
rxn23184 | sitosterol dehydrogenase | NAD + Sitosterol <=> NADH + H+ + 3-oxo-24-ethyl-cholest-5-ene | EC 1.1.1.145; dG'0 2.2 +/- 0.4 kcal/mol (eQuilibrator); MetaCyc RXN-12789
rxn24245 | RXN-710.c | Campest-4-en-3beta-ol => 2 H+ + Campest-4-en-3-one | EC 1.1.1.145; dG'0 -11.3 +/- 0.6 kcal/mol (eQuilibrator); MetaCyc RXN-710; not balanced as written (CI:2)
rxn26980 | 17-hydroxypregnenolone dehydrogenase | NAD + 17alpha-Hydroxypregnenolone <=> NADH + H+ + pregn-5-ene-3,20-dione-17-ol | EC 1.1.1.145; dG'0 2.2 +/- 0.4 kcal/mol (eQuilibrator); MetaCyc RXN66-350
rxn26982 | pregnenolone 3-dehydrogenase | NAD + Pregnenolone <=> NADH + H+ + pregn-5-ene-3,20-dione | EC 1.1.1.145; dG'0 2.2 +/- 0.4 kcal/mol (eQuilibrator); MetaCyc RXN66-353; Rhea 43924, 43925, 43926, 43927
rxn28279 | RXN-4262.c | NAD + Campesterol <=> NADH + H+ + campest-5-en-3-one | EC 1.1.1.145; dG'0 2.2 +/- 0.4 kcal/mol (eQuilibrator)
rxn37865 | 1.1.1.145-RXN.d | NAD + 3b-hydroxy-D5-steroids <=> NADH + H+ + 3-oxo-D5-steroids | EC 1.1.1.145; MetaCyc 1.1.1.145-RXN; Rhea 24076, 24077, 24078, 24079; also called 3beta-HSDH; 3beta-hydroxy steroid dehydrogenase/isomerase; 3beta-hydroxy-5-ene steroid dehydrogenase; 3beta-hydroxy-5-ene-steroid dehydrogenase; obsolete duplicate of rxn16856, rxn37866, rxn37867, rxn37868
rxn37866 | 1.1.1.145-RXN.e | NAD + 3b-hydroxy-D5-steroids <=> NADH + H+ + 3-oxo-D5-steroids | EC 1.1.1.145; MetaCyc 1.1.1.145-RXN; Rhea 24076, 24077, 24078, 24079; also called 3beta-HSDH; 3beta-hydroxy steroid dehydrogenase/isomerase; 3beta-hydroxy-5-ene steroid dehydrogenase; 3beta-hydroxy-5-ene-steroid dehydrogenase; obsolete duplicate of rxn16856, rxn37865, rxn37867, rxn37868
rxn37867 | 1.1.1.145-RXN.n | NAD + 3b-hydroxy-D5-steroids <=> NADH + H+ + 3-oxo-D5-steroids | EC 1.1.1.145; MetaCyc 1.1.1.145-RXN; Rhea 24076, 24077, 24078, 24079; also called 3beta-HSDH; 3beta-hydroxy steroid dehydrogenase/isomerase; 3beta-hydroxy-5-ene steroid dehydrogenase; 3beta-hydroxy-5-ene-steroid dehydrogenase; obsolete duplicate of rxn16856, rxn37865, rxn37866, rxn37868
rxn37868 | 1.1.1.145-RXN.r | NAD + 3b-hydroxy-D5-steroids <=> NADH + H+ + 3-oxo-D5-steroids | EC 1.1.1.145; MetaCyc 1.1.1.145-RXN; Rhea 24076, 24077, 24078, 24079; also called 3beta-HSDH; 3beta-hydroxy steroid dehydrogenase/isomerase; 3beta-hydroxy-5-ene steroid dehydrogenase; 3beta-hydroxy-5-ene-steroid dehydrogenase; obsolete duplicate of rxn16856, rxn37865, rxn37866, rxn37867
rxn38409 | RXN-710.d | Campest-4-en-3beta-ol => 2 H+ + Campest-4-en-3-one | EC 1.1.1.145; dG'0 -11.3 +/- 0.6 kcal/mol (eQuilibrator); MetaCyc RXN-710; not balanced as written (CI:2); obsolete duplicate of rxn24245, rxn38410, rxn38411, rxn38412
rxn38410 | RXN-710.e | Campest-4-en-3beta-ol => 2 H+ + Campest-4-en-3-one | EC 1.1.1.145; dG'0 -11.3 +/- 0.6 kcal/mol (eQuilibrator); MetaCyc RXN-710; not balanced as written (CI:2); obsolete duplicate of rxn24245, rxn38409, rxn38411, rxn38412
rxn38411 | RXN-710.n | Campest-4-en-3beta-ol => 2 H+ + Campest-4-en-3-one | EC 1.1.1.145; dG'0 -11.3 +/- 0.6 kcal/mol (eQuilibrator); MetaCyc RXN-710; not balanced as written (CI:2); obsolete duplicate of rxn24245, rxn38409, rxn38410, rxn38412
rxn38412 | RXN-710.r | Campest-4-en-3beta-ol => 2 H+ + Campest-4-en-3-one | EC 1.1.1.145; dG'0 -11.3 +/- 0.6 kcal/mol (eQuilibrator); MetaCyc RXN-710; not balanced as written (CI:2); obsolete duplicate of rxn24245, rxn38409, rxn38410, rxn38411
rxn02718 | Corticosterone:NADP+ 11-oxidoreductase | NADP + Corticosterone <=> NADPH + H+ + 11-Dehydrocorticosterone | EC 1.1.1.146; dG'0 2.2 +/- 0.4 kcal/mol (eQuilibrator); KEGG R03848
rxn03255 | short-chain dehydrogenase/reductase (SDR) family protein | NAD + 4-Androsten-11beta-ol-3,17-dione <=> NADH + H+ + Adrenosterone | EC 1.1.1.146; dG'0 2.2 +/- 0.4 kcal/mol (eQuilibrator); KEGG R04757; Rhea 69408, 69409, 69410, 69411; also called 11beta-Hydroxyandrost-4-ene-3,17-dione:NADP+ 11-oxidoreductase
rxn03256 | 11beta-Hydroxyandrost-4-ene-3,17-dione:NADP+ 11-oxidoreductase | NADP + 4-Androsten-11beta-ol-3,17-dione <=> NADPH + H+ + Adrenosterone | EC 1.1.1.146; dG'0 2.2 +/- 0.4 kcal/mol (eQuilibrator); KEGG R04758; MetaCyc RXN-21983
rxn03309 | short-chain dehydrogenase/reductase (SDR) family protein | NAD + Tetrahydrocorticosterone <=> NADH + H+ + 5beta-Pregnane-3alpha,21-diol-11,20-dione | EC 1.1.1.146; dG'0 2.2 +/- 0.4 kcal/mol (eQuilibrator); KEGG R04839; also called Tetrahydrocorticosterone:NADP+ 11-oxidoreductase
rxn03310 | Tetrahydrocorticosterone:NADP+ 11-oxidoreductase | NADP + Tetrahydrocorticosterone <=> NADPH + H+ + 5beta-Pregnane-3alpha,21-diol-11,20-dione | EC 1.1.1.146; dG'0 2.2 +/- 0.4 kcal/mol (eQuilibrator); KEGG R04840
rxn06341 | 11beta-Hydroxysteroid:NADP+ 11-oxidoreductase | NADP + 11beta-Hydroxysteroid <=> NADPH + H+ + 11-Oxosteroid | EC 1.1.1.146; KEGG R03203
rxn16257 | carbonyl reductase | NADPH + H+ + NNK (carcinogen) <=> NADP + 4-(Methylnitrosamino)-1-(3-pyridyl)-1-butanol | EC 1.1.1.146, 1.1.1.184, 1.3.1.20; KEGG R09420
rxn17377 | beta-hydroxysteroid dehydrogenase | NADP + 11-Beta-Hydroxysteroids1 <=> NADPH + H+ + 11-Oxosteroids | EC 1.1.1.146; MetaCyc 11-BETA-HYDROXYSTEROID-DEHYDROGENASE-RXN; Rhea 11388, 11389, 11390, 11391; also called 11beta-hydroxy steroid dehydrogenase; 11beta-hydroxysteroid dehydrogenase; 11beta-hydroxysteroid:NADP+ 11-oxidoreductase; corticosteroid 11-reductase
rxn02307 | 16alpha-Hydroxysteroid:NAD+ 16-oxidoreductase | NAD + 16alpha-Hydroxysteroid <=> NADH + H+ + 16-Oxosteroid | EC 1.1.1.147; dG'0 2.2 +/- 0.4 kcal/mol (eQuilibrator); KEGG R03226; MetaCyc 1.1.1.147-RXN; also called 16alpha-hydroxy steroid dehydrogenase; 16alpha-hydroxysteroid dehydrogenase; 16alpha-hydroxysteroid:NAD(P)+ 16-oxidoreductase
rxn02308 | 16alpha-Hydroxysteroid:NADP+ 16-oxidoreductase | NADP + 16alpha-Hydroxysteroid <=> NADPH + H+ + 16-Oxosteroid | EC 1.1.1.147; dG'0 2.2 +/- 0.4 kcal/mol (eQuilibrator); KEGG R03227; MetaCyc 1.1.1.147-RXN; also called 16alpha-hydroxy steroid dehydrogenase; 16alpha-hydroxysteroid dehydrogenase; 16alpha-hydroxysteroid:NAD(P)+ 16-oxidoreductase
rxn16857 | 16alpha-hydroxysteroid dehydrogenase | 16alpha-Hydroxysteroid + NAD-P-OR-NOP <=> H+ + 16-Oxosteroid + NADH-P-OR-NOP | EC 1.1.1.147; MetaCyc 1.1.1.147-RXN; also called 16alpha-hydroxy steroid dehydrogenase; 16alpha-hydroxysteroid:NAD(P)+ 16-oxidoreductase
rxn01688 | Estradiol-17alpha:NAD+ 17-oxidoreductase | NAD + 17alpha-Estradiol <=> NADH + H+ + Estrone | EC 1.1.1.148; dG'0 -1.0 +/- 1.8 kcal/mol (openTECR); KEGG R02347; MetaCyc ESTRADIOL-17-ALPHA-DEHYDROGENASE-RXN; Rhea 16701, 16702, 16703, 16704; also called 17alpha-estradiol dehydrogenase; 17alpha-hydroxy steroid dehydrogenase; 17alpha-hydroxy steroid oxidoreductase; 17alpha-hydroxysteroid oxidoreductase
rxn01689 | Estradiol-17alpha:NADP+ 16-oxidoreductase | NADP + 17alpha-Estradiol <=> NADPH + H+ + Estrone | EC 1.1.1.148; dG'0 2.3 +/- 0.3 kcal/mol (eQuilibrator); KEGG R02349; MetaCyc ESTRADIOL-17-ALPHA-DEHYDROGENASE-RXN; Rhea 16705, 16706, 16707, 16708; also called 17alpha-estradiol dehydrogenase; 17alpha-hydroxy steroid dehydrogenase; 17alpha-hydroxy steroid oxidoreductase; 17alpha-hydroxysteroid oxidoreductase
rxn19674 | estradiol 17alpha-dehydrogenase | 17alpha-Estradiol + NAD-P-OR-NOP <=> H+ + Estrone + NADH-P-OR-NOP | EC 1.1.1.148; MetaCyc ESTRADIOL-17-ALPHA-DEHYDROGENASE-RXN; also called 17alpha-estradiol dehydrogenase; 17alpha-hydroxy steroid dehydrogenase; 17alpha-hydroxy steroid oxidoreductase; 17alpha-hydroxysteroid oxidoreductase
rxn01582 | 20alpha-Hydroxy-4-pregnen-3-one:NAD+ 20-oxidoreductase | NADH + H+ + Progesterone <=> NAD + 20alpha-Hydroxyprogesterone | EC 1.1.1.149; KEGG R02207
rxn01584 | 20alpha-Hydroxy-4-pregnen-3-one:NADP+ 20-oxidoreductase | NADPH + H+ + Progesterone <=> NADP + 20alpha-Hydroxyprogesterone | EC 1.1.1.149; KEGG R02209
rxn02383 | 20alpha-hydroxy steroid dehydrogenase | NAD + 17alpha,20alpha-Dihydroxypregn-4-en-3-one <=> NADH + H+ + 17alpha-Hydroxyprogesterone | EC 1.1.1.149; dG'0 6.4 +/- 0.3 kcal/mol (eQuilibrator); KEGG R03324; MetaCyc 1.1.1.149-RXN; Rhea 15853, 15854, 15855, 15856; also called 17alpha,20alpha-Dihydroxypregn-4-en-3-one:NAD+ 20-oxidoreductase; 20alpha-HSD; 20alpha-HSDH; 20alpha-hydroxysteroid dehydrogenase
rxn02384 | 17alpha,20alpha-Dihydroxypregn-4-en-3-one:NADP+ 20-oxidoreductase | NADP + 17alpha,20alpha-Dihydroxypregn-4-en-3-one <=> NADPH + H+ + 17alpha-Hydroxyprogesterone | EC 1.1.1.149; dG'0 6.4 +/- 0.3 kcal/mol (eQuilibrator); KEGG R03325; MetaCyc 1.1.1.149-RXN; Rhea 15857, 15858, 15859, 15860; also called 20alpha-HSD; 20alpha-HSDH; 20alpha-hydroxy steroid dehydrogenase; 20alpha-hydroxysteroid dehydrogenase
rxn14177 | 5alpha-pregnan-20alpha-ol-3-one:NADP+ 20-oxidoreductase | NADP + Allopregnan-20alpha-ol-3-one <=> NADPH + H+ + 5alpha-Pregnane-3,20-dione | EC 1.1.1.149; dG'0 6.4 +/- 0.3 kcal/mol (eQuilibrator); KEGG R08958
rxn14179 | 5alpha-pregnane-3alpha,20alpha-diol:NADP+ 20-oxidoreductase | NADP + Allopregnane-3alpha,20alpha-diol <=> NADPH + H+ + 3-alpha-OH DHP | EC 1.1.1.149; dG'0 6.4 +/- 0.3 kcal/mol (eQuilibrator); KEGG R08959
rxn16858 | 20alpha-hydroxy steroid dehydrogenase | 17alpha,20alpha-Dihydroxypregn-4-en-3-one + NAD-P-OR-NOP <=> H+ + 17alpha-Hydroxyprogesterone + NADH-P-OR-NOP | EC 1.1.1.149; MetaCyc 1.1.1.149-RXN; also called 20alpha-HSD; 20alpha-HSDH; 20alpha-hydroxysteroid dehydrogenase; 20alpha-hydroxysteroid:NAD(P)+ 20-oxidoreductase
rxn02179 | 21-Hydroxysteroid:NAD+ 21-oxidoreductase | NAD + Pregnan-21-ol <=> NADH + H+ + Pregnan-21-al | EC 1.1.1.150; dG'0 6.9 +/- 0.3 kcal/mol (eQuilibrator); KEGG R03043; MetaCyc 1.1.1.150-RXN; Rhea 11448, 11449, 11450, 11451; also called 21-hydroxysteroid dehydrogenase (NAD); 21-hydroxysteroid dehydrogenase (NAD+)
rxn02180 | R03044 | NADPH + H+ + Pregnan-21-al <=> NADP + Pregnan-21-ol | EC 1.1.1.151; dG'0 -6.9 +/- 0.3 kcal/mol (eQuilibrator); KEGG R03044; MetaCyc 1.1.1.151-RXN; Rhea 23712, 23713, 23714, 23715; also called 21-hydroxy steroid (nicotinamide adenine dinucleotide phosphate) dehydrogenase; 21-hydroxy steroid dehydrogenase; 21-hydroxy steroid dehydrogenase (nicotinamide adenine dinucleotide phosphate); 21-hydroxysteroid dehydrogenase (NADP)
rxn03000 | 3alpha-Hydroxy-5beta-androstan-17-one:NAD+ oxidoreductase (B-specific) | NAD + Etiocholan-3alpha-ol-17-one <=> NADH + H+ + 5beta-Androstane-3,17-dione | EC 1.1.1.152, 1.1.1.50; dG'0 2.2 +/- 0.4 kcal/mol (eQuilibrator); KEGG R04309; Rhea 10356, 10357, 10358, 10359; also called (B-specific); 3alpha-Hydroxy-5beta-androstan-17-one:NAD+ oxidoreductase
rxn16859 | 3alpha-hydroxy-5beta-steroid dehydrogenase | NAD + 3-alpha-hydroxy-5-beta-androstane-17-one <=> NADH + H+ + 5beta-Androstane-3,17-dione | EC 1.1.1.152; dG'0 2.2 +/- 0.4 kcal/mol (eQuilibrator); MetaCyc 1.1.1.152-RXN; also called 3alpha-hydroxy-5beta-androstane-17-one 3alpha-dehydrogenase; 3alpha-hydroxy-5beta-steroid:NAD+ 3-oxidoreductase; etiocholanolone 3alpha-dehydrogenase
rxn01324 | Tetrahydrobiopterin:NADP+ oxidoreductase | NADP + Tetrahydrobiopterin <=> NADPH + H+ + 6-Lactoyl-5,6,7,8-tetrahydropterin | EC 1.1.1.153; KEGG R01813; MetaCyc RXN-8854
rxn02132 | 7,8-Dihydrobiopterin:NADP+ oxidoreductase | NADP + 7,8-Dihydrobiopterin <=> NADPH + H+ + Sepiapterin | EC 1.1.1.153; dG'0 1.9 +/- 0.3 kcal/mol (openTECR); KEGG R02975; MetaCyc SEPIAPTERIN-REDUCTASE-RXN; also called SR; sepiapterin reductase (L-erythro-7,8-dihydrobiopterin forming).
rxn02985 | 6-Lactoyl-5,6,7,8-tetrahydropterin:NADP+ 2'-oxidoreductase | NADP + 6-Lactoyl-5,6,7,8-tetrahydropterin <=> NADPH + H+ + 6-Pyruvoyltetrahydropterin | EC 1.1.1.153, 1.1.1.220; KEGG R04285; MetaCyc 1.1.1.220-RXN; also called 6-pyruvoyl tetrahydropterin (2'-oxo)reductase; 6-pyruvoyl-tetrahydropterin 2'-reductase; 6-pyruvoyltetrahydropterin 2'-reductase; 6-pyruvoyltetrahydropterin reductase
rxn11742 | R08208 | 2 NADP + Tetrahydrobiopterin <=> 2 NADPH + 2 H+ + 6-Pyruvoyltetrahydropterin | EC 1.1.1.153; dG'0 14.0 +/- 0.7 kcal/mol (eQuilibrator); KEGG R08208; MetaCyc RXN-8853; Rhea 32627, 32628, 32629, 32630; also called 7,8-dihydrobiopterin:NADP+ oxidoreductase; SR; sepiapterin reductase [(6R)-tetrahydrobiopterin-forming]
rxn02102 | (S)-Ureidoglycolate:NAD+ oxidoreductase | NADH + H+ + Oxalurate => NAD + Ureidoglycolate | EC 1.1.1.154, 1.1.1.350; KEGG R02935; MetaCyc R165-RXN, RXN0-7024; BiGG URDGLYCD, URGDH; Rhea 15329, 15330, 15331, 15332; also called (S)-ureidoglycolate:NAD(P)+ oxidoreductase; ureidoglycolate dehydrogenase
rxn02103 | (S)-Ureidoglycolate:NADP+ oxidoreductase | NADPH + H+ + Oxalurate => NADP + Ureidoglycolate | EC 1.1.1.154; KEGG R02936; MetaCyc R165-RXN; Rhea 15333, 15334, 15335, 15336; also called (S)-ureidoglycolate:NAD(P)+ oxidoreductase; ureidoglycolate dehydrogenase
rxn20672 | (S)-ureidoglycolate:NAD(P)+ oxidoreductase | Ureidoglycolate + NAD-P-OR-NOP <=> H+ + Oxalurate + NADH-P-OR-NOP | EC 1.1.1.154; MetaCyc R165-RXN; also called ureidoglycolate dehydrogenase
rxn03324 | (1R,2S)-1-hydroxybutane-1,2,4-tricarboxylate:NAD+ oxidoreductase (decarboxylating) | NAD + Homoisocitrate <=> NADH + H+ + Oxaloglutarate | EC 1.1.1.155, 1.1.1.87; dG'0 6.2 +/- 0.7 kcal/mol (eQuilibrator); KEGG R04862; BiGG HICITDm; also called (1R,2S)-1-hydroxybutane-1,2,4-tricarboxylate:NAD+ oxidoreductase; homoisocitrate dehydrogenase
rxn30393 | homoisocitrate dehydrogenase | NAD + Homoisocitrate <=> NADH + H+ + Oxaloglutarate | EC 1.1.1.155, 1.1.1.87; dG'0 6.2 +/- 0.7 kcal/mol (eQuilibrator); KEGG R04862; BiGG HICITDm; also called (1R,2S)-1-hydroxybutane-1,2,4-tricarboxylate:NAD+ oxidoreductase; (1R,2S)-1-hydroxybutane-1,2,4-tricarboxylate:NAD+ oxidoreductase (decarboxylating); obsolete duplicate of rxn03324
rxn00764 | glycerol:NADP+ 2-oxidoreductase (glycerone-forming) | NADP + Glycerol <=> NADPH + H+ + Glycerone | EC 1.1.1.156; dG'0 6.9 +/- 0.5 kcal/mol (eQuilibrator); KEGG R01039; MetaCyc GLYCEROL-2-DEHYDROGENASE-NADP+-RXN, RXN-11708; BiGG GLYCDy; Rhea 12753, 12754, 12755, 12756; also called DHA oxidoreductase; Glycerol dehydrogenase (NADP-dependent); Glycerol:NADP+ 2-oxidoreductase; dihydroxyacetone (reduced nicotinamide adenine dinucleotide phosphate) reductase
rxn01452 | (S)-3-Hydroxybutanoyl-CoA:NADP+ oxidoreductase | NADP + (S)-3-Hydroxybutyryl-CoA <=> NADPH + H+ + Acetoacetyl-CoA | EC 1.1.1.157; dG'0 5.3 +/- 0.4 kcal/mol (eQuilibrator); KEGG R01976; MetaCyc 3-HYDROXYBUTYRYL-COA-DEHYDROGENASE-RXN; Rhea 16197, 16198, 16199, 16200; also called 3-Hydroxybutanoyl-CoA:NADP+ oxidoreductase; 3-hydroxybutyryl-CoA dehydrogenase; BHBD; L(+)-3-hydroxybutyryl-CoA dehydrogenase
rxn03861 | (S)-3-Hydroxybutanoyl-CoA:NADP+ oxidoreductase | NADP + 3-Hydroxybutanoyl-CoA <=> NADPH + H+ + Acetoacetyl-CoA | EC 1.1.1.157, 1.1.1.36; dG'0 3.3 +/- 0.5 kcal/mol (eQuilibrator); KEGG R05576; MetaCyc RXN-5901; also called acetoacetyl-CoA reductase
rxn04750 | (S)-3-hydroxyacyl-CoA:NAD+ oxidoreductase | NAD + (3S)-3-Hydroxyadipyl-CoA <=> NADH + H+ + 3-Oxoadipyl-CoA | EC 1.1.1.157, 1.1.1.35; dG'0 6.4 +/- 0.3 kcal/mol (eQuilibrator); KEGG R06941; MetaCyc RXN0-2044; Rhea 34851, 34852, 34853, 34854; also called 3-hydroxyadipyl-CoA dehydrogenase; 3-hydroxyadipyl-coa dehydrogenase
rxn32364 | 3-hydroxybutyryl-CoA dehydrogenase | NADP + (S)-3-Hydroxybutyryl-CoA <=> NADPH + H+ + Acetoacetyl-CoA | EC 1.1.1.157; dG'0 5.3 +/- 0.4 kcal/mol (eQuilibrator); KEGG R01976; MetaCyc 3-HYDROXYBUTYRYL-COA-DEHYDROGENASE-RXN; Rhea 16197, 16198, 16199, 16200; also called (S)-3-Hydroxybutanoyl-CoA:NADP+ oxidoreductase; (S)-3-hydroxybutanoyl-CoA:NADP+ oxidoreductase; 3-Hydroxybutanoyl-CoA:NADP+ oxidoreductase; BHBD; obsolete duplicate of rxn01452, rxn34632
rxn34632 | 3-Hydroxybutanoyl-CoA:NADP+ oxidoreductase, mitochondria | NADPH + H+ + Acetoacetyl-CoA <=> NADP + (S)-3-Hydroxybutyryl-CoA | EC 1.1.1.157; dG'0 -5.3 +/- 0.4 kcal/mol (eQuilibrator); KEGG R01976; MetaCyc 3-HYDROXYBUTYRYL-COA-DEHYDROGENASE-RXN; Rhea 16197, 16198, 16199, 16200; also called (S)-3-Hydroxybutanoyl-CoA:NADP+ oxidoreductase; (S)-3-hydroxybutanoyl-CoA:NADP+ oxidoreductase; 3-Hydroxybutanoyl-CoA:NADP+ oxidoreductase; 3-hydroxybutyryl-CoA dehydrogenase; obsolete duplicate of rxn01452, rxn32364
rxn37809 | 3-hydroxyadipyl-CoA dehydrogenase | NAD + (3S)-3-Hydroxyadipyl-CoA <=> NADH + H+ + 3-Oxoadipyl-CoA | EC 1.1.1.157, 1.1.1.35; dG'0 6.4 +/- 0.3 kcal/mol (eQuilibrator); KEGG R06941; MetaCyc RXN0-2044; Rhea 34851, 34852, 34853, 34854; also called (S)-3-hydroxyacyl-CoA:NAD+ oxidoreductase; obsolete duplicate of rxn04750
rxn02284 | UDP-N-acetylmuramate:NADP+ oxidoreductase | NADH + H+ + UDP-N-acetylglucosamine enolpyruvate => NAD + UDP-MurNAc | EC 1.1.1.158, 1.3.1.98; dG'0 -15.4 +/- 0.4 kcal/mol (eQuilibrator); KEGG R03191
rxn02285 | UDP-N-acetylmuramate:NADP+ oxidoreductase | NADPH + H+ + UDP-N-acetylglucosamine enolpyruvate => NADP + UDP-MurNAc | EC 1.1.1.158, 1.3.1.98; dG'0 -15.4 +/- 0.4 kcal/mol (eQuilibrator); KEGG R03192; MetaCyc UDPNACETYLMURAMATEDEHYDROG-RXN; BiGG UAPGR; Rhea 12248, 12249, 12250, 12251; also called MurB reductase; UDP-GlcNAc-enoylpyruvate reductase; UDP-N-acetylenolpyruvoylglucosamine reductase; UDP-N-acetylenolpyruvoylglucosaminereductase
rxn02012 | 3alpha,7alpha,12alpha-Trihydroxy-5beta-cholanate:NAD+ 7-oxidoreductase | NAD + Cholate <=> NADH + H+ + 3alpha,12alpha-Dihydroxy-7-oxo-5beta-cholanate | EC 1.1.1.159; dG'0 2.2 +/- 0.4 kcal/mol (eQuilibrator); KEGG R02792; MetaCyc 7-ALPHA-HYDROXYSTEROID-DEH-RXN; Rhea 19409, 19410, 19411, 19412; also called 3alpha,7alpha,12alpha-Trihydroxy-5beta-cholanate:NAD+; 7-oxidoreductase; 7alpha-HSDH; 7alpha-hydroxy steroid dehydrogenase
rxn03169 | (+/-)-5-[(tert-Butylamino)-2'-hydroxypropoxyl]-1,2,3,4-tetrahydro-1-naphthol:NADP+ oxidoreductase | NADP + (+/-)-Dihydrobunolol <=> NADPH + H+ + (+/-)-Bunolol | EC 1.1.1.160; dG'0 2.2 +/- 0.4 kcal/mol (eQuilibrator); KEGG R04623; Rhea 15925, 15926, 15927, 15928; also called (+/-)-5-[(tert-Butylamino)-2'-hydroxypropoxyl]-1,2,3,4-tetrahydro-1-; naphthol:NADP+ oxidoreductase
rxn15482 | (+/-)-5-[(tert-Butylamino)-2'-hydroxypropoxyl]-1,2,3,4-tetrahydro-1-naphthol:NADP+ oxidoreductase | NADP + (+/-)-Dihydrobunolol <=> NADPH + H+ + (-)-Bunolol | EC 1.1.1.160; dG'0 2.2 +/- 0.4 kcal/mol (eQuilibrator); KEGG R04623
rxn19486 | dihydrobunolol dehydrogenase | NADP + (+-)-5-[(tert-butylamino)-2'-hydroxypropoxy]-1,2,3,4-tetrahydro-1-naphthol <=> NADPH + H+ + (+-)-5-[(tert-butylamino)-2'-hydroxypropoxy]-3,4-dihydro-1(2H)-naphthalenone | EC 1.1.1.160; dG'0 2.2 +/- 0.4 kcal/mol (eQuilibrator); MetaCyc DIHYDROBUNOLOL-DEHYDROGENASE-RXN; also called ((+/-))-5-[(tert-butylamino)-2'-hydroxypropoxy]-1,2,3,4-tetrahydro-1-naphthol:NADP+ oxidoreductase; bunolol reductase
rxn02506 | 5beta-Cholestane-3alpha,7alpha,12alpha,26-tetraol:NAD+ 26-oxidoreductase | NAD + 5beta-Cholestane-3alpha,7alpha,12alpha,26-tetrol <=> NADH + H+ + 3alpha,7alpha,12alpha-Trihydroxy-5beta-cholestan-26-al | EC 1.1.1.161; dG'0 6.9 +/- 0.3 kcal/mol (eQuilibrator); KEGG R03507; MetaCyc CHOLESTANETETRAOL-26-DEHYDROGENASE-RXN; also called (25R)-5beta-cholestane-3alpha,7alpha,12alpha,26-tetraol:NAD+ 26-oxidoreductase; 26-oxidoreductase; 5beta-Cholestane-3alpha,7alpha,12alpha,26-tetraol:NAD+; 5beta-cholestane-3alpha,7alpha,12alpha,26-tetrol dehydrogenase
rxn25881 | RXN-9843.c | NAD + (25R)-5beta-cholestane-3alpha,7alpha,26-triol <=> NADH + H+ + (25R)-3alpha,7alpha-dihydroxy-5beta-cholestan-26-al | EC 1.1.1.161; dG'0 6.9 +/- 0.3 kcal/mol (eQuilibrator); MetaCyc RXN-9843
rxn01755 | Erythritol:NADP+ oxidoreductase | NADP + Phycite <=> NADPH + H+ + D-Erythrulose | EC 1.1.1.162; dG'0 6.2 +/- 0.4 kcal/mol (eQuilibrator)